(5E,7S,8R)-8,11,13-trihydroxy-12-methyl-5-propylidene-3,9-diazatricyclo[8.4.0.03,7]tetradeca-1(14),10,12-trien-2-one (cpd47361) in ModelSEED biochemistry

formula C16H20N2O4, charge 0, mass 304.345; SMILES CC/C=C1\C[C@H]2[C@@H](O)Nc3c(cc(O)c(C)c3O)C(=O)N2C1; InChIKey MVTYGHWLUMIFSI-ASUVUZHTSA-N

MetaCyc CPD-25731

Formed in:
- NADPH + H+ + (2S)-1-(2-amino-3,5-dihydroxy-4-methylbenzoyl)-4-propylidenepyrrolidine-2-carboxy-[SibD non-ribosomal peptide synthase] <=> NADP + (5E,7S,8R)-8,11,13-trihydroxy-12-methyl-5-propylidene-3,9-diazatricyclo[8.4.0.03,7]tetradeca-1(14),10,12-trien-2-one + a holo SibD non-ribosomal peptide synthase (rxn57568)
- FADH2 + sibiromycin aglycon => FAD + (5E,7S,8R)-8,11,13-trihydroxy-12-methyl-5-propylidene-3,9-diazatricyclo[8.4.0.03,7]tetradeca-1(14),10,12-trien-2-one (rxn60158)